3-hydroxy-indole-3-butyryl-CoA (cpd28732) in ModelSEED biochemistry

formula C33H47N8O18P3S, charge 0, mass 968.758

Synonyms: 3-hydroxy-indole-3-butyryl-coenzyme A

Formed in:
- H2O + 2-trans-indole-3-butyryl-CoA <=> 3-hydroxy-indole-3-butyryl-CoA (rxn28498, EC 4.2.-.-)
Consumed in:
- 3-hydroxy-indole-3-butyryl-CoA <=> 2 H+ + 3-keto-indole-3-butyryl-CoA (rxn28499, EC 1.1.-.-)